Pathway: CTP biosynthesis via de novo pathway
Organism: Clostridium novyi (strain NT)

Class: Pyrimidine metabolism

Sub-pathway: UDP from UMP (UMPK route)
Step 1 of 1: Uridylate kinase, gene pyrH (NT01CX_2147), UniProt A0Q0R8, EC 2.7.4.22
  UMP + ATP = UDP + ADP [RHEA:24400]
  Regulation: Allosterically activated by GTP. Inhibited by UTP.
  Location: Cytoplasm
  Evidence for the pathway: by sequence model
